# NR0B2
Type: protein
Organism: Homo sapiens
Identifier: Q15466
Protein name: Nuclear receptor subfamily 0 group B member 2

Curated causal relations that act on it:
- PRKAA1 (5'-AMP-activated protein kinase catalytic subunit alpha-1) up-regulates NR0B2 (indirect).
  Evidence (PMID 17909097; Homo sapiens): We have concluded that metformin inhibits hepatic gluconeogenesis through ampk-dependent regulation of shp
- metformin (chemical) increases the expression of NR0B2 (indirect).
  Evidence (PMID 17909097; Homo sapiens): In this study, we found that metformin increased shp gene expression via ampk activation and inhibited the expression of the hepatic gluconeogenic genes pepck and g6pase via upregulation of shp.
  Evidence (PMID 17909097; Homo sapiens): As shown in fig. 3a, metformin (0.5 to 2 mmol/l) induced shp gene expression and repressed the camp/dex-induced expression of pepck and g6pase in a dose-dependent manner in h4iie cells
- CLOCK (Circadian locomoter output cycles protein kaput) increases the expression of NR0B2 by transcriptional regulation.
  Evidence (PMID 20674862; Mus musculus): CLOCK knockdown activated MTP promoter and reduced small heterodimer partner (SHP, NROB2). CLOCK upregulated SHP by binding to its E box.
- ESR1 (Estrogen receptor) represses the expression of NR0B2 by transcriptional regulation (indirect).
  Evidence (PMID 10648597; Homo sapiens): We demonstrate that shp variants, carrying either interaction-defective nr box mutations or a deletion of the repressor domain, have lost the capacity to inhibit agonist-dependent transcriptional estrogen receptor activation.